HAA1 regulon (part 3 of 3)
Saccharomyces cerevisiae S288c, YEASTRACT+

Systematic name: YPR008W
Product: Haa1p
Targets: 5309 genes: 13 with DNA binding evidence, 5308 with expression evidence, 12 with both
Sign: positive means that the factor raises the gene's expression

MDH2, SMF1, PTH4, MDY2, SHR5, ZEO1, IZH4, SDD3, COQ3, MPD2, DUF1, ADH1, YOL085C, PHM7, ATG34, ATG19, IRA2, ATP19, YOL075C, DSC2, SDH5, INP54, CRT10, MAM3, GPD2,
YOL057W, THI20, DDR2, SPE2, GAL11, GSH2, RPS15, PRE6, OPI10, SIL1, MIM1, TOS7, YOL014W, HRD1, HTZ1, MDM12, COQ10, RPB11, PHO80, ALG6, YSP3, SGT2, SLG1, HSP10, STI1,
GLO4, CUE5, TMC1, LPL1, SLD7, VPS5, GYP1, OST3, TCB1, PTC5, YOR097C, KTR1, INP53, RPT5, RTC5, GCY1, UBP2, CAT5, YOR131C, VPS17, IDH2, RUP1, LSC1, ATG40, PUP1,
MTR10, DDP1, SEY1, DCS2, ALE1, HEM15, LAS17, GSP2, YOR186W, TUF1, THI72, MCA1, BFR1, DED1, STE4, AIM41, RFC1, MCT1, ISU2, HER1, MCP1, WTM1, MKK1, DFR1, ABP140,
DGA1, CLP1, TUM1, TRE2, HNT3, RPT4, DSE3, PNT1, HRK1, YOR268C, PAC1, VPH1, MOD5, FSH3, RDL1, MPD1, YOR289W, YPK9, YOR292C, YOR296W, TIM18, MBF1, RAX1, COT1, PMT3,
SCD5, VMA4, KRE5, TYE7, PYK2, TFB6, PRE10, PHR1, YOR387C, FDH1, YOR389W, ERR1, YRF1-7, YPL278C, YPL277C, ATP15, FUM1, ATG41, RPL36B, YPL247C, YPL245W, HUT1, HSP82, ENV7, VMA11,
USV1, SAR1, PGC1, HRR25, TPK2, OXR1, NAB3, UIP4, PPQ1, OYE3, DAP1, SET6, AIM44, PRM4, PEP4, RRD2, YPL150W, KES1, GIP3, COX11, HHO1, RNY1, MRP51, CQD1, SSE1,
MSD1, MGR2, MSY1, PNG1, SEC62, SSU1, GLR1, SEC16, BRO1, ATP4, GPI2, GCR1, UBP16, TIM50, LEE1, CAM1, ELC1, MRX11, ISM1, EGD1, PHO85, RAD1, VTC3, CTF19, IRC15,
HST2, MRPS16, RET3, NCR1, AEP3, LSP1, CMR3, YPR015C, AGC1, ATH1, YOP1, GLN1, VMA13, ERV2, IRC16, PUF2, RPL43A, MSF1, MAK3, NHP6A, YPR053C, YPR063C, ISA2, SPE3, LTP1,
MRL1, GRS2, DIB1, ASA1, NVJ2, ASR1, TMH18, YPR099C, MRPL51, PRE2, RGC1, MRI1, CLB2, THI22, SCD6, TOM5, ASN1, NCE102, PIN3, CUR1, GPH1, SGV1, YPR172W, VPS4, CSA1,
SEC23, SMX3, DPM1, GDB1, OPT2, SNR86, GDH3, BDH1, AIM2, BOL1, CLN3, CDC19, GIP4, SNC1, FRT2, DRS2, PMT2, CCR4, PSK1, TPD3, SYN8, FUN14, ERP2, SSA1, EFB1,
VPS8, ERP1, SWH1, PHO11, YBL112C, MIX23, PKC1, SFT2, ATP1, SCS22, MAP2, MRP21, AVT5, PET112, SSA3, PRX1, CMC2, IAI11, SHP1, PIN4, MOH1, EDE1, COR1, YBL044W, PRE7,
ERD2, APL3, RIB1, PET9, PIM1, APN2, PEP1, FUS3, ACH1, SLA1, LDB7, HTA2, ECM15, COQ1, IPP1, MNN2, SCO2, OLA1, ETR1, YBR027C, CDS1, PDX3, CSG2, ATP3, TCM62,
ZTA1, RFS1, YBR053C, MRX18, MUM2, UBP14, AKL1, YBR062C, NRG2, TIP1, HSP26, SLM4, ECM33, SEC18, UBC4, AAC3, YBR085C-A, IST2, GWT1, ARP4, PRY1, PRY3, ICS3, JEM1, YJL068C,
MPM1, MRPL8, COA3, LAS21, YHC3, IKS1, ZAP1, LOG1, PEP8, TDH1, IRC8, RTT101, AIM22, SDH9, MHP1, SNX4, TAD2, KAR2, MAD2, ECM19, YBR200W-A, COQ21, YCL019W, YDR034C-D, YBL005W-B,
YDR034C-C, YDR098C-B, YDR170W-A, CSH1, YDR246W-A, YDR365W-B, YER160C, YEL076C, IMP21, YEL076C-A, YER138C, YFL002W-A, YGR161C-D, MIN10, YGR038C-B, TLC1, YGR035W-A, YGR146C-A, RUF5-2, YGR204C-A, YHR050W-A, NBL1, YIR021W-A, YJR027W, DPI8,
LSO1, YKL096C-B, YLR227W-B, YLR227W-A, YLR361C-A, YML045W, YML100W-A, YMR045C, GIP2, YMR175W-A, MIN3, CMC4, YMR242W-A, YNL284C-A, VMA9, SNR18, YOL155W-A, MCO10, YOR142W-B, YOR343W-B, YOR343W-A, YPR158C-D, YPR137C-B, YBL005W-A, YJL077W-B,
SNR3, SNR44, SNR46, SNR55, SNR57, SNR61, SNR63, SNR76, SNR78, SUF5, YBR012W-B, YCL020W, YDR210C-D, YDR210W-B, YDR261W-A, YDR261W-B, YFL002W-B, YGR161W-A, YGR161W-B, YGR161W-C, YHR214C-B, YJR029W, YLR410W-B, YMR046C, YNL054W-B,
YOR192C-B, YPR158W-B, YNCG0034W, YNCO0029C, YNCB0016W, YNCI0011W, YNCK0005C, YNCE0022C, YNCL0032C, YNCG0031W, YNCD0009W, SUP16, YNCJ0015W, YNCK0010W, RNA170, NAG1, SRG1, ZOD1, YBL100W-B, ICR1, PWR1, COX26, MEO1, MIN7, YGL194C-A,
DPM2, DPC7, RUF5-1, YHR054C-B, YKL104W-A, YHR052C-B, YJR107C-A

RNA-seq analysis - TF Over-expression vs WT (indirect evidence; PMID 40616060). Strain s6. Condition: Strains sequentially activated on 2% YPD agar, aerobically propagated in 5% YPD, and 0.5 g DCW cells were inoculated into 10% YPDX medium (10 g/L yeast extract, 20 g/L peptone, 60 g/L glucose, and 40 g/L xylose, pH 5) for incubation at 35 °C with agitation in a 300-mL conical flask for 7 h (xylose fermentation stage). Transcription factor gene overexpression. Genes positively regulated (1201):
TIM12, RXT2, VPS15, MMS4, FES1, EXO84, SIF2, YMC2, VID24, AIM3, ALG1, LYS2, ATG42, IRA1, RPB5, SLI15, SSE2, NPL4, ECM31, FZO1, SMP1, AIM4, PGI1, DER1, COS111,
DUR12, MET8, YBP1, YBR220C, PCS60, MCX1, SLX1, SWC5, ABD1, AAG1, ERT1, RIB5, POP4, PHO89, MAL31, MAL32, COS2, VAC17, MRC1, PEX34, ATG22, HIS4, AGP1, LEU2, DCC1,
ILV6, RER1, CIT2, RVS161, ADY2, POL4, CWH43, PMP1, NPP1, BPH1, RBK1, PHO87, ATG15, CDC39, OCA4, YCR099C, EMA35, YCR101C, MPH2, THI13, GUD1, PHO13, GYP7, MFG1, SHS1,
UGA4, MGT1, GGC1, YDL177C, GID12, DLD1, SFA1, CMR1, SAS10, ATG9, RGT2, VCX1, PCL2, SNA4, CYK3, IWR1, PHO2, NSE4, BDF2, PEX19, RAD59, USO1, STP4, SIR2, NAT1,
PRM7, BSC1, PUS9, SLM3, RPN4, CDC7, YDL012C, YRB1, MAF1, TRP1, GAL3, SNQ2, REG1, YDR029W, RAD28, KRS1, RSM10, NRG1, HEM13, BAP3, DET1, PST1, YDR061W, DOS2, PPH3,
RRP8, VTC5, MSH6, TRS85, ARO1, RGP1, RUB1, MTQ2, DOP1, RPA14, YDR157W, HOM2, NBP2, CWC15, HSP42, CSN9, SAS4, CDC1, COQ4, YDR209C, TCP1, UPC2, ADR1, RAD9, HTB1,
RTN1, YDR239C, AMD2, PRP28, YDR248C, PAM1, MET32, RMD5, CTA1, HSP78, YAP6, EXG2, CIA1, CCC2, GLO2, YDR274C, MTH1, RRP45, RTT103, HRQ1, SSD1, DPL1, SUR2, SRB7, GIC2,
OMS1, MRPS28, SVF1, PAL1, SPC110, MUS81, SXM1, HPT1, URH1, PDR15, RRP17, SYF1, HKR1, ARO80, SNX41, NPL3, APT2, SSN2, TOM1, RMT2, PKH3, TLG1, SDC1, PRP3, JIP4,
SNM1, PEX29, PHO8, VPS72, IZH1, SAM2, LPP1, HSP31, IRC4, DLD3, POL5, GLY1, IES6, UTR2, CYC7, MCM3, BUD16, PMP2, EDC3, GCN4, NOP16, NUG1, TIR1, BIM1, ZRG8,
EDC2, PHM8, MXR1, ACA1, CAJ1, PIC2, FCY2, FCY21, FCY22, CEM1, VHR2, ARG56, SER3, UTP7, ILV1, MET6, IES5, RAD51, UBP9, PRS2, UBC6, SSA4, RTT105, COM2, PMD1,
DDI1, BEM2, YER158C, SPT2, RAD4, PAB1, DNF1, BCK2, RAD3, TOG1, YER186C, YER187W, DDI3, AGP3, AQY3, DAK2, ALR2, SWP82, CAF16, GAT1, MDJ1, IES1, AUA1, WWM1, VTC2,
MSH4, CMK1, FAB1, ROG3, PES4, PTR3, MET10, ERJ5, BNA6, IRC7, COS12, PAU11, HXK2, RMR1, RTF1, VID30, SKI8, MIG2, POX1, KEX1, DSD1, COX13, STR3, MND1, ATG1,
TOS3, BUD13, XRN1, ROK1, YRB30, RAD54, SUT1, RCK1, INO80, HUL5, SNT2, CEG1, GPG1, NSA1, SRM1, TOS8, VPS45, PAN2, NUP145, NBP35, LIF1, YGL088W, SCY1, DBP3, PYC1,
DUO1, OLE1, TIF4632, YGL039W, MIG1, CWH41, TRP5, ERG4, PMA1, SEC9, MCY1, YGR017W, POP6, YGR035C, NQM1, TAM41, SCM4, MUP1, LST7, PEF1, ERG25, ADE6, VHT1, GID10, ROM1,
UPF3, TOM20, RRP46, ASK10, TEL2, MDR1, SPT6, YGR126W, YGR127W, SYF2, LSB1, TPO2, CBF2, VPS62, BTN2, ECL1, CYS4, RTS3, GTR2, ERG1, UBR1, TFG1, PDX1, YGR210C, ZPR1,
CCH1, MRPL9, PET54, PHO81, YHB1, SDA1, BRF1, RIE1, ENO1, TNA1, YGR266W, SLH1, EFG1, TAF1, RTT102, RNH70, SCW4, BIO2, IMA1, MAL12, PAU13, ECM34, YHL042W, EFM1, MUP3,
RPL8A, YHL026C, YHL017W, OTU2, YAP3, YHL008C, STE20, ERG11, SLT2, MSC7, NCP1, INM1, PTC7, NMD2, IRE1, LRP1, PAL2, GEP4, KIC1, SBE22, YHR112C, ORC6, SET1, FUR1, ARP1,
SPL2, YHR138C, YHR139C-A, YHR140W, LIN1, DNA2, ATG7, FMO1, OYE2, BAT1, CRG1, YHR214W, IMD2, IMA3, CSS1, YIL165C, NIT1, SUC2, POT1, ESL1, MCM10, SLN1, RRT14, SIM1, POG1,
QDR2, RPI1, PRM5, HIS5, SDP1, HOS4, COX5B, FMC1, FYV10, BMT5, LYS12, YIL092W, UTP25, SER33, YIL067C, SYG1, PIG2, EMA17, EMC5, PDR11, STS1, MET28, FLO11, YIR020C, INA22,
MND2, DAL2, NRE1, YPS6, IMA5, HXT8, YJL213W, LAA1, YJL206C, PRP21, ACO2, ELO1, RPS14B, MNN5, CPS1, TOH1, HSP150, CIS3, SNA3, ROQ1, AIM23, TRK1, SPT10, PAM16, GSM1,
GSH1, CHS6, TPH3, CCT3, MAD3, VTC4, MPP10, MET3, CPR7, RAD26, SSC1, OSM1, CDC8, MNN14, NTA1, YAE1, RFC2, BNA2, FIP1, YUH1, AIM25, CPA2, TDA4, VPS70, EFM3,
STR2, MET5, PGU1, YJR154W, AAD10, MPH3, COS5, YKL222C, MCH2, URA1, EAP1, MNN4, PEX1, PXA2, ASH1, FAS1, COY1, STE3, ZRT3, SNU114, PIR3, RCN1, RCI50, RMA1, YPK1,
OAC1, UTP11, CWP2, MIF2, SMY1, PSG1, OSI1, YKL069W, YNK1, MSN4, CSE4, DCW1, PRI2, MMO1, PHD1, YKL033W-A, MAE1, TCD2, UFD4, MET14, ALY1, NTR2, RQT4, RPC37, GCN3,
DID2, GAP1, UTH1, SHB17, UIP5, MRS4, KTR2, LAS1, CCP1, MET1, DRE2, SIS2, YKR075C, VPS501, DAD2, HBS1, PRP16, SRL3, ESL2, SIR1, MHT1, MMP1, HSU1, YLL056C, YCT1,
YLL054C, FRE6, ENT4, PRP19, RIX7, IRC19, GPI13, TPO1, HSP104, SSA2, HIF1, SPA2, KNS1, BPT1, YEH1, SFI1, PAM18, TEN1, YLR012C, BRE2, YEH2, IRC25, SDO1, IZH3, SMF3,
AFB1, NFG1, PDC1, MLO50, FCF2, OSW2, ERG3, SPC3, FYV7, MEF1, ARP6, SMC4, GAA1, SUL2, NYV1, ICT1, MIM2, REA1, REX3, CCW12, CLF1, YPS3, YLR126C, TIS11, PUT1,
RMP1, PEP3, ACS2, YLR162W, SAM1, VTA1, SWI6, HMX1, RSA3, CDC42, BNA5, IRC20, VPS63, RSO55, GCD7, EXG1, IMH1, CDC25, MMS22, CWC24, NMA1, JIP3, MID2, SGD1, FKS1,
GAS2, DIC1, ORM2, STP3, SMC6, CCW14, ART10, VIP1, INA1, PUN1, CDC73, DCK1, SPP382, ATG23, HMG2, LEU3, FMP27, YML131W, PHO84, YML119W, NAB6, URA5, TAF13, UTP14, HMG1,
ORC1, MFT1, PIF1, RAD52, UBX2, ERG6, GIS4, PLB2, PLB1, ADI1, HXT2, CLU1, ERG5, SOK2, SPO20, FMS1, TAP42, FAR3, STV1, SEN15, AVO2, VPS20, YMR082C, YTA12, SNO1,
SNZ1, SRT1, YMR103C, YPK2, SPG4, NCW1, EPO1, GAT2, CIN4, NDE1, ATG16, MLH1, DDR48, YMR181C, HSC82, SPG5, ICY1, YMR196W, ROT1, ERG12, DML1, CEF1, TRS130, ESC1, TAF7,
DFG5, COA6, FAA4, RSN1, TMA23, SCS7, PRM15, RIT1, JNM1, ADE4, SCW10, FKS3, GAS1, GLC8, DIA1, YMR316C-A, YMR317W, FET4, ERR3, COS1, DDI2, FIG4, LEM3, KRE1, DAL82,
TOS6, CLA4, MON2, RIM21, MSB3, CUS2, HCH1, BNI1, DSL1, FOL1, BNI4, PDR16, ADE12, PPN2, IES2, YNL208W, RIO2, SPS19, SLZ1, YNL195C, YNL190W, PBR1, TDA7, YGP1, RPC31,
YNL140C, THO2, CYB5, LEU4, TOP2, TCB2, APJ1, MLF3, YDJ1, OCA2, YIP3, BOP3, NCE103, YNL034W, YNL033W, SIW14, CRZ1, EFM6, FAP1, RCM1, HDA1, YNL019C, YNL018C, HEF3, PYP1,
SIS1, LST8, DOM34, ATO2, YNR014W, ACC1, RCF2, ARE2, ATP23, MPP6, SSK2, PPG1, MVD1, NOG2, BIO5, BIO4, BIO3, PUL4, YNR064C, YNR065C, YNR066C, YNR068C, BSC5, COS10, PAU20,
CSS3, IMA2, HXT11, NOP8, PFK27, MDH2, MCH4, RRI2, SKM1, SHR5, ITR2, ATG34, IRA2, AVO1, YOL075C, HST1, RTG1, MET22, ARG1, DDR2, RRT8, LDS2, PSK2, PEX15, GAS5,
TOS7, CMK2, RCL1, IZH2, RRP6, TSR3, TIR4, TIR2, RTS1, ERP4, YOR019W, BUB3, STI1, CIN5, DFG16, PEP12, CKB2, RAT1, RSB1, ETT1, YOR062C, NRT1, ATX2, DIA2, RGS2,
INP53, RIO1, RGA1, YOR131C, BAG7, SFL1, ARP8, SPP2, PDR5, SLP1, SME1, GET4, LCB4, ALE1, GAC1, SYC1, DCI1, SER1, ULS1, SLK19, LIP5, HIS3, NOC2, RET1, PTP2,
SAS5, RCN2, ISU2, ABP140, MET7, TMA16, CDC31, HRK1, YOR283W, YOR302W, ISW2, RRG7, MCH5, SLY41, SNU66, FAA1, HSH49, PRO2, SCD5, TEA1, YOR338W, TYE7, MNE1, PIP2, GPB1,
GDH1, FRE3, FIT3, FRE5, YOR385W, FDH1, SAM3, PBI1, PLC1, CUB1, ATG41, GAL4, HSP82, YAR1, FAS2, USV1, YPL229W, ALG5, GRE1, FLC1, BMS1, TYW1, YIG1, RSA1, NAB3,
CTI6, TRE1, SPT14, OYE3, DAP1, REV3, PRM4, PRP46, ATG5, PXA1, FRK1, GIP3, ISU1, GDE1, SSE1, EEB1, RLM1, ELP3, SEC16, BRO1, MOT1, YPL071C, MUK1, HTC1, VPS28,
ALD6, PDR12, SUR1, LEE1, KTR6, NOP4, SKS1, RMI1, MET12, ULP1, RQC2, YPR003C, AIM45, HAL1, ICL2, REC8, HAA1, AGC1, CCL1, CSR2, GLN1, TIP41, ROX1, OPY2, YPR078C,
SUA7, SRP54, FHL1, PIS1, ALE2, HOB2, YLH47, YPR127W, SPN1, MEP3, KAR3, RRP15, MAY24, TPO3, TDA6, CUR1, SGV1, ORC4, TIF3, MET16, JIP5, PRP4, HDA3, MLC2, RPC82,
YPR196W, COX1, SNR81, SNR82, SNR83, SNR86, BDH2, BDH1, ECM1, PEX22, ACS1, CYC3, FUN12, FUN19, ATS1, FUN30, DEP1, MDM10, SSA1, EFB1, SEN34, ADE1, PAU7, SWH1, YAR064W,
YAR066W, YAR068W, MIX23, PKC1, SEA4, ECM21, MRP21, ATG8, KIP1, SKT5, MOH1, RRT1, PSY4, ECM13, FUI1, POP8, LAA2, ALK2, PDR3, HTB2, NTH2, RER2, RCR1, UGA2, HHF1,
CHS3, HMT1, REG2, YRO2, TRM7, BAP2, TAT1, YBR071W, RDH54, SEC18, YBR085C-A, ARG3, TRL1, ALY2, IML2, SMC3, JEM1, ARG2, UBX6, RTT101, AIM22, NSP1, SNX4, YCL019W, YCR024C-B,
YDR034C-D, SNR19, RDN18-2, RDN25-2, YDR169C-A, LYS20, YDR524C-B, IMP21, YER053C-A, ITS2-1, YFL002W-A, SNR17A, TLC1, YHL009W-B, YHL009W-A, SNR11, RDN58-2, DPI8, YJL113W, SNR14, YKL068W-A, YLR156C-A, RDN37-2, TAR1, YLR154C-G,
RRT15, SNR189, YLR342W-A, MIN3, SNR10, YNL277W-A, SNR13, ITS1-1, YOR343W-B, LSR1, SPO24, YPR137C-B, YAL037C-A, MNC1, 15S_RRNa, 21S_RRNa, SNR3, SNR30, SNR34, SNR35, SNR37, SNR4, SNR42, SNR45, SNR63,
SNR67, SNR7-L, SNR7-S, SNR71, YDR210W-B, YDR261W-B, YGR161W-B, YGR161W-C, YHR213W-B, YLR410W-B, YNL054W-B, YOR192C-B, YNCJ0012W, SCR1, YBL100W-B, YDR524W-C, ICR1, PWR1, MIN7, YLR146W-A, YPR145C-A, RDN58-1, RDN5-3, RDN5-5, RDN18-1,
RDN25-1

RNA-seq analysis - TF Over-expression vs WT (indirect evidence; PMID 40616060). Strain s6. Condition: Strains sequentially activated on 2% YPD agar, aerobically propagated in 5% YPD, and 0.5 g DCW cells were inoculated into 10% YPDX medium (10 g/L yeast extract, 20 g/L peptone, 60 g/L glucose, and 40 g/L xylose, pH 5) for incubation at 35 °C with agitation in a 300-mL conical flask for 7 h (xylose fermentation stage). Transcription factor gene overexpression. Genes negatively regulated (1064):
PHO3, PHO5, PBY1, IML3, TKL2, PTC4, TPS1, ATG14, SHE3, CKS1, YBR144C, ADH5, MRPS9, YSW1, ICS2, AMN1, CDC28, EXO5, PEX32, SWD3, DTR1, RPS6B, YBR184W, RPS9B, RPL21A,
MSI1, YBR197C, ERV15, AME1, PDB1, ROT2, OM14, PBP2, VVS1, RRT2, ARO4, SPO23, DUT1, YBR259W, YPT10, TSC10, SSH1, YBR284W, CTP1, PAU24, PRD1, LRE1, KTA1, SPS22, POF1,
MGR1, GID7, GFD2, FUS1, KCC4, SGF29, STP22, SAT4, HSP30, YCR022C, YCR023C, SYP1, ELO2, PER1, RRT12, ARE1, HCM1, RAD18, SOL2, ERS1, YPD1, PTP1, HBT1, FMP45, PRR2,
YDL211C, CWC2, NHP2, HEM3, RTN2, MRPL11, ASF2, NUS1, RPL35A, PPH22, INH1, UGA3, DHH1, YDL159W-A, STE7, YDL144C, PPH21, CDC53, RPP1B, HNT1, UBP1, RPN6, PMT1, ASM4, LUC7,
SUB2, RPL13A, THI3, RXT3, RPL31A, BRE1, AHK1, TSR1, PBP4, LHP1, KNH1, NPC2, MRP10, GPD1, GRX6, ATP16, MCD1, RCR2, RPC11, LCB2, AIM7, RPS13, TVP23, SSS1, ARX1,
YDR124W, ECM18, SWF1, MKC7, SWI5, EKI1, SUP35, ARG82, HMO1, NGG1, REF2, RKM2, MSC2, COX20, HEM1, YDR249C, DIN7, DPP1, ATP5, RSC3, HNT2, PIB1, SWA2, ASP1, HXT7,
HXT6, YDR344C, MRP1, TRP4, MOR1, KEI1, YPR1, DXO1, CTS2, VPS74, PHO92, ARO10, YRA1, UBA2, SPT3, SHE9, DIT2, ADE8, ERD1, RPL12B, RAD30, SIP1, ADA2, YHP1, TSA2,
UGO1, RPL27B, SNF1, PAC11, SLD5, PLM2, SMT3, SDH7, URC2, SPS2, SPS1, API2, SNA2, HLR1, CAB1, FIT1, STL1, FDC1, RMD6, HXT13, YEL067C, CAN1, CIN8, FRD1, RAD23,
SNU13, RIP1, YEL023C, YEL014C, VAC8, GLC3, VAB2, YEA4, WBP1, IRC22, AFG3, PRO3, CHO1, YEN1, THO1, RRT13, RGI1, RNR1, ALD5, RPS24A, PTP3, ICP55, LDM1, PUP3, GLE2,
TMN3, SPR6, SHO1, AVT6, SCS2, DSE1, YER134C, MYG1, CCA1, RAD24, GRX4, ISC10, PUG1, YER188W, EMP47, YFL040W, TUB2, RPO41, MOB2, RPL22B, SMX2, HSP12, DEG1, NIC96, SAD1,
YFR006W, YFH7, IGD1, CDC14, RRT5, YFR035C, OSW7, IRC6, DUG1, MRX20, PRE4, RET2, VEL1, CSE1, HAP2, MTO1, SEC15, TAN1, SAP4, SHE10, SDT1, NIF3, KIP3, CLG1, YPT32,
MDS3, CDC55, COX4, SUA5, PMR1, ARI1, RPL9A, RRT6, CWC23, RPS2, PRP43, CDC20, SNF4, SLD3, MLC1, ARC1, VPS73, RPL28, YGK1, SEH1, YGL081W, HNM1, RPL7A, NPY1, PUS2,
YBP2, AGA2, RPL24A, RPL30, SCW11, ALK1, PDR1, PEX31, YGR025W, RPS25A, CAX4, ORM1, RME1, YGR045C, YGR050C, SPR3, PEX8, YGR079W, GCD2, MRP13, RPL11B, PIL1, CLB1, YGR111W, YGR117C,
NUP57, UTP8, PEX4, THI4, RPL24B, RSR1, NSR1, TRS65, CLC1, RBG2, TDH3, XKS1, SNG1, YPP1, RTA1, AZR1, AMA1, SPG1, YAP1802, MPC3, SOL4, MGA1, COQ6, GND2, MES1,
PXR1, ERV29, YHL037C, GUT1, DUR3, YHL012W, YHL005C, MRP4, HSE1, RPL14B, OSH7, TCD1, GPA1, TDA3, SPO13, ARG4, RPS27B, YHR022C, BRL1, VMA10, YHK8, COX6, YHR054C, RSC30, GIC1,
RPP1, RRP3, SSF1, HTD2, DYS1, PPE1, STE12, RTC3, GAR1, MSR1, CTM1, BZZ1, DMA1, TOM71, CIA2, EPT1, NDT80, ANS1, ARO9, RPL42B, CHS7, DSE2, CRP1, SKG6, MTC6,
RGD3, SSP1, PFS1, GPI16, LNP1, EGD2, MDM31, NVJ1, UTP9, AIM18, RPS4B, MNL1, PHO12, BNR1, AIM20, PAN6, RPL16A, CSM2, MET18, NUP159, YIL108W, MOB1, AIM19, YIL086C, RCI37,
SPO22, HOP1, RNR3, FIS1, YIL055C, YIL054W, RPL34B, AGE2, PKP1, PRM2, CST6, BCY1, RPL2B, BAR1, CFD1, INP51, MSL1, DCG1, DAL7, DAL3, IRC24, OPT1, ECM25, YJL193W, SOP4,
RPS22A, SWE1, RBH1, ATP12, SWI3, SET2, TPK1, YJL163C, INO1, SMT1, IDS2, SFH5, GLG2, ALB1, IME2, RRN7, OST1, MRX12, YJR015W, PTK2, RPA12, ARP3, NPA3, OPI3, MOG1,
CDC11, BUD4, RSM26, IBA57, YJR124C, TTI2, RPS4A, BAT2, YJR149W, SAC1, TRP3, CBT1, LOS1, MIA40, MST1, ACP1, FAT3, KKQ8, RPS27A, RSM22, SRP102, SDH1, AVT3, RPC25, TGL1,
CTK1, OCT1, PGM1, RRN3, SSH4, PRR1, APN1, AAT1, APE1, YKL102C, YPF1, MBR1, BUD2, CYT2, SRX1, MDH1, HOT13, RRP14, TEF4, VMA5, DHR2, OAR1, DEF1, ANR2, AIM26,
UGP1, TFA1, GPX1, URA6, SKA1, RAM2, HCS1, LAC1, RPL14A, BYE1, AUR1, YKR005C, MEH1, TOF2, PRY2, YKR015C, MIC60, CAF4, MTD1, TVP38, SRP40, RNP1, UBI4, PSR1, RTT109,
SSL1, SSK1, PSR2, ADE16, RPL15A, YLR030W, YLR046C, FRE8, FRS1, RPL22A, BMT6, PER33, LAM6, RFU1, CDC45, YLR111W, TML25, CKI1, PDC5, SLS1, SHH4, PUS5, TAG1, TOS4, EMG1,
SKG3, MMR1, NMT1, NOP56, PBA1, COQ9, MSS51, SEC13, ATG38, TUB4, CRR1, FRE1, COA4, IFH1, UCC1, ADY4, FAR10, SYM1, GSY2, NEJ1, DCS1, CTS1, YLR287C, MEC3, GSP1,
ATP14, YLR296W, RPS25B, NIT3, BUD8, DCR2, YLR363W-A, ELO3, SEC61, CTF3, RPS29A, VPS33, SFP1, SEI1, RPL6B, PDP3, YLR460C, TUB3, YML122C, GTR1, ATR1, AIM33, ALO1, YML083C, CFF1,
SMA2, TEM1, NTE1, HUG1, IMD4, YML053C, SUR7, GAL80, GSF2, PRP39, RRN11, VPS71, YOX1, RPS18B, YML6, RPS17A, NSE5, OST6, PSP2, PPZ1, YAP1, TRM12, GLO1, CDC5, ANY1,
SEC59, MAC1, YMR027W, HOF1, ARP9, RCH1, MSN2, ARA2, ARG80, SAM37, ARG7, AEP1, KAR5, SOV1, MOT3, TVP18, RCO1, SEC14, ISF1, PDL32, NPL6, AIP1, LAF1, PGM2, ASC1,
SPC24, ASI1, RPL15B, YMR122C, PKR1, DLT1, REC114, YMR141C, FDO1, LDO16, SWP1, YIM1, INP2, ALD3, ALD2, HOT1, SPT21, SSO2, ADD37, YMR187C, RPL36A, CLN1, TOM40, INP1, YMR206W,
MGL2, FUS2, RNA1, RPL20A, ADG3, GAD1, GTO3, PET111, TPS3, RRN9, HAS1, GOT1, LCB1, TGL3, HXT14, KRI1, MCK1, YPT11, RPS19B, WSC2, PRM1, BOR1, LYP1, TEX1, NRD1,
SUI1, ELA1, RAP1, MER1, RPS3, PSD1, FMP41, RIA1, RPL42A, CBK1, ASI2, PGA1, IGO1, YCK2, ALF1, YNL146W, MFA2, MEP2, YNL134C, CPT1, SPC98, ESBP6, NCS2, DCP2, RPC19,
DBP2, YNL108C, RPS7B, APP1, EOS1, NIS1, IMP4, MSK1, RNH201, LAT1, RPL16B, ARP5, COG5, SNI445, SLM2, LAP2, YNL040W, SAM50, SPO1, YNL011C, RPC34, YNR021W, BUD17, ALG12, SOL1,
ARC35, RSM19, DBP6, MSO1, FRE4, PUL3, YNR071C, HXT17, MAN2, YOL163W, YOL162W, FRE7, GRE2, SPT20, RIB4, ARG8, GAS4, YOL131W, RPL25, TRM13, HRP1, SMF1, RPS19A, PAP2, WSC3,
PKH2, HMI1, SPO21, ATG19, THP1, MAM3, GPD2, GSH2, NOP12, RPP2A, PRE6, SIL1, YOL024W, ESC8, MDM12, CSI2, PFA4, PHO80, ALG6, DDL1, WHI2, STD1, CYT1, SGO1, SKI7,
BUD21, YVC1, PTC5, CMR2, LEU9, RUP1, MDM32, MTR10, PNS1, GLN4, FYV12, GSP2, YOR186W, TUF1, SPR1, BFR1, SPR2, MCP1, WTM2, MKK1, RPL33B, IRC13, SRL1, CLP1, GPN2,
DSE3, RBL2, PNT1, PAC1, VPH1, FSF1, RIM20, HEM4, FSH3, MPD1, SNF2, RPS10A, RRS1, TIM18, DGK1, RPL20B, SFG1, RPA43, PUT4, GDS1, VTS1, PDE2, YOR376W, YOR387C, FEX1,
FEX2, ATP15, MDL2, KAR9, APM1, THI21, YPL247C, YPL245W, CET1, MMT2, PUS1, SRP72, AFT2, ETL1, UIP4, RTT10, CUP9, COX10, SVS1, YPL162C, BEM4, POC4, RPL33A, COX11, RPL5,
TBF1, NAN1, SPC29, HOS3, PEX25, CAR1, NOG1, RPS6A, YPL080C, RPL21B, YPL077C, GCR1, YTA6, UBP16, BTS1, YPL068C, YPL062W, MFM1, MNN9, EGD1, PMA2, SWI1, LSP1, ULA1, HAT1,
VMA13, ERV2, IRC16, PUF2, RPL43A, MCM16, TAH18, NHP6A, YPR053C, SMK1, TFB4, BRR1, YMC1, ARO7, ISA2, HOS1, MED1, YPR071W, DIB1, ISR1, MRI1, CLB2, THI22, ANT1, SCD6,
NAT3, NCE102, NCA2, GPH1, SEC23, QCR2, OPT2, ARR1, ARR3, SNR87, PTA1, FRT2, PMT2, KIN3, PET112, SSA3, AAR2, IAI11, COR1, YBL044W, URA7, HEK2, SHE1, RPL19B, RFT1,
ACH1, SCT1, IPP1, YBR013C, GRX7, GAL1, ETR1, YBR032W, CHS2, FIG1, YBR053C, UBP14, RPL19A, AAC3, POL30, DPB11, DLS1, MRPL8, BIT61, ZAP1, LOG1, YJL052C-A, IRC8, GYP6, TAD2,
VPS53, YBR196C-A, YBR221W-A, COQ21, EGO2, YDR003W-A, CSH1, YER175W-A, YGR035W-A, YHR050W-A, NBL1, YJL136W-A, LSO1, YKL183C-A, YLR285C-A, YML100W-A, YML054C-A, YMR230W-A, YMR242W-A, VMA9, AMK1, DGR1, YOL038C-A, YPL152W-A, YPL038W-A,
YBL005W-A, YBL071C-B, YNCD0004W, AAP1, SNR36, SNR39, SNR43, SNR57, SNR65, SNR68, SUF2, SUF4, SUP5, YNCP0007C, YNCG0021W, YNCG0023C, YNCI0008C, YNCG0020C, YNCH0009C, YNCM0019W, YNCN0006W, YNCE0013W, YNCG0011W, YNCG0005W, YNCD0003W,
YNCL0047W, YNCK0016W, YNCM0027W, YNCD0008W, YNCN0017W, YNCB0007W, YNCD0005C, YNCN0010C, YNCG0037W, YNCD0022C, RUF21, DPM2, MIN9, YLR379W-A

RNA-seq analysis - TF Over-expression vs WT (indirect evidence; PMID 40616060). Strain s6. Condition: Strains sequentially activated on 2% YPD agar, aerobically propagated in 5% YPD, and 0.5 g DCW cells were inoculated into 10% YPDX medium (10 g/L yeast extract, 20 g/L peptone, 60 g/L glucose, and 40 g/L xylose, pH 5) for incubation at 35 °C with agitation in a 300-mL conical flask, with supplementation of acetic acid (2.4 g/L) and formic acid (0.46 g/L) for 7 h (xylose fermentation stage). Transcription factor gene overexpression. Genes positively regulated (1692):
RXT2, YMC2, AIM3, ALG1, LYS2, MUD1, YBR138C, BMT2, MAK5, SUP45, TBS1, SPP381, RIB7, RPB5, CNS1, SLI15, IFA38, UBS1, SMY2, FZO1, SMP1, YPC1, YBR184W, PCH2, GDT1,
RIM2, MET8, HPC2, PYC2, PCS60, SWC5, ABD1, PRP5, YBR242W, GPX2, ENP1, HIS7, DUT1, POP4, YBR259W, REI1, SLM6, EFM2, RIF1, PPS1, DUG2, YBR284W, SNF5, BSD2, VBA2,
SUL1, PCA1, PHO89, MAL31, MRC1, KRR1, SPB1, SPS22, GFD2, RRP7, FUS1, HBN1, FRM2, GBP2, CIT2, ADY2, POL4, SRD1, HTL1, RHB1, RRP43, TAF2, YCR043C, PER1, BUD23,
ACL1, RSC6, PWP2, YIH1, RSA4, SSK22, YCR087C-A, MSH3, YCR099C, PAU3, MPH2, LRG1, PHO13, GYP7, BRE4, SSB1, HO, SHS1, RRI1, PRR2, NOP6, YDL211C, UGA4, NHP2, GLE1,
YDL177C, GID12, DLD1, GLT1, UGA3, SFA1, NRP1, FAP7, CDC9, ENT1, CMR1, CLB3, MSH5, SAS10, RPC53, NOP14, RPO21, SCM3, RGT2, SRF1, YDL129W, VCX1, UBP1, EXP1, NUP84,
IWR1, YDL114W, TRM3, NSE4, QRI7, POL3, BRE1, PEX19, SYO1, TSR1, USO1, MBP1, LHP1, MTF2, PRP11, SIR2, PRM7, BSC1, DBP10, PRP9, MPS1, GPD1, CDC7, NOP1, SLX5,
YDL012C, NHP10, RMD1, RAD57, MAF1, RPL4B, RAD61, DAS2, FAL1, VPS54, ARO3, KRS1, ENA5, ENA2, ENA1, RSM10, BAP3, VMS1, DBF4, MAK21, YDR061W, RPS13, PPH3, PDC2, STN1,
RRP8, RRP1, SLU7, ILT1, RLI1, DNF2, MSH6, SPO71, YDR109C, FOB1, PDS1, TRM1, DPB4, INO2, FIN1, RGP1, HPR1, PEX7, EKI1, ENT5, RPA14, SAC3, ACL4, NBP2, TRM82,
SCC2, SAS4, ATC1, RVB1, HST4, NUP42, MSS116, EBS1, GCD6, UPC2, RAD9, SPR28, MFB1, SIR4, SNU56, AMD2, PRP28, PEX5, YDR249C, MET32, CTA1, RKM4, EXG2, CCC2, DON1,
YDR274C, RNH202, RRP45, PHM6, ZIP1, RTT103, HRQ1, DPL1, SUR2, BFR2, PRO1, CFT1, TFB1, SSF2, OMS1, HIM1, MCM21, UTP4, YCG1, YSP2, PEX3, RQC1, SWR1, FCF1, ATP22,
SBE2, SPC110, BCP1, CDC40, ESF1, YPR1, DXO1, PHO92, ARO10, YRA1, RPP2B, MUS81, SHE9, SXM1, NCB2, UTP5, HPT1, DIT2, DIT1, RRP17, SYF1, RAD30, HKR1, THI74, DOT1,
APT2, ECM11, RPS17B, UTP6, SPP41, RMT2, PRP3, VPS52, VPS72, VPS3, PUF6, SAM2, GIN4, GNP1, SLF1, URC2, SPS2, SPS1, RBA50, CAB1, KRE28, FIT1, STL1, PAD1, YEL073C,
DLD3, SIT1, AVT2, CIN8, SOM1, HHY1, POL5, TCA17, GDA1, ANP1, MCM3, BUD16, YEL028W, SNU13, GEA2, PMP2, NPP2, NOP16, YND1, NUG1, PAC2, PRP22, FAA2, SRB4, YAT2,
FIR1, YER039C-A, GLN3, MXR1, MEI4, SAP1, TPA1, JHD1, FCY2, FCY21, VHR2, ICL1, ARG56, PTP3, MRX1, UTP7, LDM1, ILV1, MET6, RAD51, SHC1, UBP9, MAM1, GLE2, KAP123,
LSM4, YCK3, NSA2, LCP5, COM2, RPS26B, PMD1, YER137C, EMP65, SCC4, SPT15, COG3, SPT2, DNF1, RPH1, RAD3, BRR2, RAD24, ECM32, DMC1, FAU1, YER187W, DDI3, AQY3, DAK2,
EMP47, RGD2, YFL040W, MIL1, CAF16, EPL1, BUD27, IES1, HXT10, SMC1, MSH4, SPB4, LOC1, NIC96, SAD1, FAR7, DCV1, ROG3, PES4, ECO1, CDC14, SMC2, PHO4, RSC8, IRC5,
OSW7, CNN1, BNA6, RMD8, IRC7, YGL262W, HFM1, RMR1, ZIP2, PDE1, RAI1, RTF1, TAD1, KAP114, MTO1, ADE57, COG1, KIP3, NCS6, POX1, MCM6, DSD1, STR3, MND1, TOS3,
YGL176C, ROK1, SPO74, SUA5, CUP2, SUT1, RCK1, TIP20, ROG1, YGL138C, RPL1B, PCL10, NAB2, PRP43, COQ8, YGL118C, SLD3, NSA1, CUE3, YGK1, LSG1, USE1, SRM1, NBP35, MAD1,
DBP3, PYC1, CGR1, LEU1, PMA1, BRP1, EFM5, SWC4, CUL3, PEX31, MCY1, SNU71, MSB2, YGR017W, YGR018C, YGR035C, KSS1, NQM1, TAM41, TFC4, SCM4, FMP48, YGR054W, PEF1, ERG25,
VHT1, GID10, YGR067C, ENV11, UPF3, YGR079W, SLX9, GCD2, NNF2, UTP22, DRN1, RRP46, TEL2, NOP7, CLD1, SPT6, COG2, PPT1, ASN2, YGR126W, UTP8, SYF2, CAF130, TPO2, CBF2,
ENP2, CCM1, RSR1, MTR3, NSR1, TIF4631, ERG1, ATF2, OKP1, HGH1, CRH1, SKI6, FYV8, PMT6, ELP2, GPI1, CCH1, SMI1, YHB1, MPC3, SDA1, NOP19, TNA1, MES1, YGR266W,
EFG1, YGR273C, TAF1, RNH70, PXR1, UPA1, ZUO1, BIO2, IMA1, COS8, PAU13, ECM34, YHL042W, EFM1, CBP2, OCA5, YHL026C, SPO11, OPI1, YLF2, OTU2, YHL012W, PRS3, LEU5, DIA4,
MYO1, YHI9, SLT2, RRM3, ERC1, YHR033W, BCD1, INM1, CIC1, MED6, RRP3, SSF1, RRP4, NMD2, LRP1, IPI1, RPF1, GAR1, YNG2, AHT1, HXT5, TRA1, ORC6, MSH1, CIA2,
YHS7, FUR1, ARP1, SPS100, DCD1, CRP1, IMP3, SKG6, PEX28, MTC6, SPO16, RTT107, LIN1, PEX18, DNA2, PRP8, CDC23, THP2, DBP8, NMD3, SPC97, YHR173C, STB5, SVP26, RGD3,
SSP1, IKI1, UTP9, RIX1, SKN7, BAT1, IMD2, POT1, BNR1, ESL1, MCM10, MLP2, SLN1, NDC80, AXL2, FKH1, ASG1, MET18, RRT14, STH1, QDR2, RHO3, PRM5, HIS5, HOS4,
HPM1, MOB1, SLM1, SHQ1, DPH1, BMT5, LYS12, YIL092W, UTP25, ICE2, KTR7, SDS3, AIR1, THS1, MAM33, RPS24B, EFM4, SNP1, RGI2, SYG1, MET30, NOT3, ULP2, IRR1, RPB3,
HIS6, FAF1, FAA3, CFD1, YIL001W, DJP1, DSN1, STS1, SQT1, DAL81, YVH1, DAL1, DAL4, DAL2, DAL7, NRE1, IMA5, YJL213W, CBP1, NUC1, LAA1, PRP21, ECM25, ACO2, PHO90,
MNN5, RBH1, SET2, HAL5, JJJ2, SSY5, DAS1, RPA34, YUR1, MRS3, SPT10, GCD14, ALB1, ASF1, MDV1, CCT7, GZF3, UTP10, PRM10, YJL107C, IME2, PAM16, GSM1, CHS6, SAP185,
BCK1, RRN7, MPS3, CCT3, MAD3, RPC17, NOP9, CTK2, MPP10, MRX12, SUI2, YJR015W, ILV3, TES1, BNA1, RBH2, GEA1, URB2, POL32, CYC1, ISY1, BFA1, KCH1, HIT1, CBF1,
RPA12, LIA1, NPA3, BNA2, BIR1, BUD4, SFC1, YUH1, CPA2, YMR1, NNF1, STR2, NMD5, SGM1, MET5, IML1, MGM101, DAL5, YJR154W, AAD10, MPH3, COS9, SRY1, JEN1, URA1,
TRP3, TOR2, COY1, LST4, ZRT3, TPO5, SNU114, EBP2, TPK3, KDX1, RSM22, DBR1, RPC25, LTV1, CTK1, OCT1, RCI50, RMA1, PMU1, RRN3, OAC1, APN1, RAD27, ABF1, SLD2,
UTP11, MTC2, CWP1, YJU2, BUD2, MIF2, RRP14, SMY1, DHR2, PSG1, AAN1, MUD2, STB6, OSI1, NUP100, CSE4, ELM1, DCW1, PRI2, TTI1, MAE1, CDC16, MAK11, SPT23, PUT3,
URB1, PRP40, FOX2, TOF2, YKR015C, MIC60, RQT4, DBP7, RPC37, GCN3, SET3, SHB17, UIP5, UTP30, KTR2, LAS1, BET3, MET1, DRE2, TRZ1, RPF2, NUP133, PRP16, OMA1, PXL1,
SRL3, SRP40, RPL40B, MLP1, PCK1, BAS1, SIR1, AYT1, MHT1, MMP1, GTT2, HSU1, YLL056C, YLL054C, RIX7, IRC19, HIF1, SPA2, BPT1, SOF1, DRS1, ORC3, SFI1, NOC3, CMS1,
THI73, NSE1, RLP24, YLR012C, GAT3, PPR1, BRE2, MEU1, POM34, YEH2, IRC25, SDO1, IZH3, RPL15A, YLR031W, RAD5, RSC58, RIC1, AFB1, NFG1, PDC1, STU2, FCF2, OSW2, SPT8,
BMT6, PET309, FYV7, RGR1, SRL2, EMP70, RAX2, ARP6, XDJ1, NYV1, IOC2, KIN2, ICT1, MIM2, CDC45, REA1, REX3, CLF1, DIP2, SLX4, TIS11, PUT1, DPH6, RMP1, SPE4,
PCD1, YLR162W, SHH4, IDP2, CBF5, SAM1, TOS4, EMG1, ATG26, PEX13, NCW2, NMT1, PWP1, NOP56, CLB4, TUB4, CRR1, FRE1, RSA3, UTP13, IFH1, YLR225C, BUR2, BNA5, EST1,
TOP3, GPN3, MAP1, YEF3, CQD2, NDL1, RED1, YCS4, MCM5, DBP9, YSH1, PUT7, ECI1, NNT1, YLR287C, YHC1, CDA1, CDA2, IMH1, CDC25, SPH1, TAD3, BUD6, MMS22, SFH1,
CWC24, YLR326W, NMA1, REC102, SGD1, GAS2, ILV5, RSC2, YLR358C, ADE13, NMD4, ELO3, VID22, STP3, FBP1, CTF3, SMC6, IKI3, VPS33, AFG2, SKI2, BDF1, DUS3, DUS4, RPL31B,
UTP21, VIP1, CTR3, PUN1, YLR415C, VPS36, YLR419W, SPP382, SEN1, IMD3, TSR2, SEC39, SIR3, ECM7, FPR4, LEU3, YML131W, ERG13, PGA3, PHO84, YML119W, NGL3, ATR1, VAN1, DAT1,
BUL2, ZDS2, PML39, CAC2, VPS9, YML096W, UTP14, RPM2, UFO1, AIM33, YML082W, TDA9, DUS1, WAR1, HMG1, DAK1, POB3, ITT1, MFT1, PIF1, OGG1, IMD4, CYB2, PRM6, VPS71,
YMD8, SRC1, NSE5, APT1, YML018C, PSP2, TRM9, RAD33, SPT5, GIS4, MIX17, AIM34, YMR007W, ADI1, ANY1, BUD22, SOK2, SPO20, PEX9, STB4, ARP9, RCH1, MIH1, MSN2, ARA2,
IOC4, CSM3, ERB1, FAR3, RNA14, AEP1, SOV1, AVO2, PDS5, VPS20, CTF18, VBA1, NPL6, UTP15, CTF13, SNO1, SNZ1, MUB1, YMR103C, YPK2, SPG4, ILV2, ASC1, SPC24, EPO1,
DLT1, SAS2, ECM16, POM152, RRB1, ERG29, FDO1, NDE1, EAR1, HOT1, MMT1, SPT21, RTP1, SPG5, GYL1, ICY1, CIK1, HFA1, DML1, CEF1, GAS3, SKY1, GUA1, UBP8, TAF7,
RRP5, PEP5, FUS2, RNT1, CUS1, ADG3, RKR1, GFD1, PET111, TRM732, SAP30, YMR265C, RSN1, PRP24, TMA23, RRN9, SCS7, RCE1, CAT8, AEP2, NGL2, JNM1, DYN3, ADE4, ATM1,
YME2, FKS3, GAS1, NIP1, UPA2, ELP6, DIA1, YMR316C-A, ADH6, FET4, SNO4, DDI2, AAD14, PFA3, FIG4, LEM3, HXT14, EMW1, RFA2, SKP2, KRI1, RPL18B, TOS6, TRF5, CLA4,
MRX6, PUS4, RFC3, POP3, PRM1, CAF120, MET2, TOF1, BNI1, ALP1, BSC4, POL2, ORC5, DSL1, GIS2, RTC4, TEX1, RPA49, BNI4, CSL4, PDR16, JJJ1, CNM67, SQS1, POP1,
PPN2, RRG9, VID27, SSB2, RIO2, RTT106, SPS19, PSY2, GCR2, SLZ1, CHS1, DUG3, KAR1, IPI3, RPS3, NOP13, APC1, BNI5, YNL165W, IBD2, RPC31, AAH1, FYV6, KRE33, SPC98,
NMA111, NCS2, RPC19, DBP2, CYB5, NOP15, YAF9, MET4, POL1, RHO2, TOP2, TCB2, PMS1, IMP4, FKH2, GCD10, NOP2, OCA2, MSG5, SNI445, BOP3, COG6, BDP1, NCE103, YNL034W,
SIW14, CRZ1, EFM6, FAP1, RCM1, HDA1, ARK1, YNL019C, HEF3, HRB1, RLP7, DOM34, PRP2, URK1, SMM1, ARE2, ATP23, MPP6, ZNG1, DBP6, ZRG17, MVD1, YNR048W, POP2, NOG2,
ESF2, BIO4, BIO3, HXT17, AIF1, BDS1, PAU20, CSS3, ZPS1, FRE7, GRE2, DCP1, PEX11, CTR9, NOP8, RRP40, PPM2, ARG8, PFK27, TRM13, TRM11, PAP2, SKM1, MSB4, NDJ1,
ITR2, WRS1, TRM10, YPQ1, SPO21, HAL9, REX4, AVO1, BRX1, MDM20, HST1, RIB2, GPM3, PSH1, AIM39, LDS2, PEX15, NOP12, SMC5, YOL029C, YAP7, TSR4, DIS3, TLG2, ESC8,
PLB3, RCL1, CSI2, IZH2, RRP6, UTP23, DNL4, TSR3, TIR4, ERP4, PET127, YOR019W, SFM1, BUB3, DFG16, EXO1, HIR2, RAT1, ETT1, NOB1, ASE1, YOR062C, RPL3, YNG1, NRT1,
SGO1, CDC21, RTS2, BUD21, ATX2, DIA2, WHI5, LPX1, TMA46, CMR2, ARF3, RKI1, NUP1, RAS1, PIN2, RGS2, CEX1, AZF1, RPO31, AFI1, ORT1, BAG7, SFL1, ARP8, ELG1,
PNO1, MDM32, RPB2, PDR5, SLP1, NFI1, PNS1, MED4, MPC54, SYC1, DCI1, SER1, PEX27, SLK19, MRM1, HIS3, GEP3, NOC2, RET1, NPT1, SAS5, SPR2, RUD3, STE13, RCN2,
ODC2, YOR238W, MET7, SSP2, PUS7, ESA1, APC5, TMA16, OSW1, CDC31, GCD1, GPN2, YTM1, TPO4, CAF20, RFM1, PLP2, YOR283W, RRP36, RRS1, UAF30, YOR302W, CPA1, ISW2, MCH5,
SLY41, SNU66, NOP58, SPS4, FAA1, PDR10, MIP1, ALA1, TEA1, YOR338W, RPA43, RPA190, YOR342C, PUT4, CIN1, MSC6, CIR2, PRT1, RAD17, NUD1, GDH1, FRE3, YOR385W, FEX1, HSP33,
HSP32, SAM3, SAM4, PBI1, PLC1, ACM1, DIM1, KEL3, YPL261C, CUB1, BBP1, VIK1, GAL4, SRP68, SUI3, FAS2, YPL229W, CET1, ALG5, NEW1, GRE1, BMS1, LEA1, PUS1, IPL1,
RKM1, TYW1, AFT2, YIG1, ETL1, RSA1, PRM3, GUP2, MF(ALPHA)1, CTI6, SPT14, NIP100, CDC60, KIP2, RAD53, ATG5, PPT2, PXA1, NOP53, FRK1, SPP1, ISU1, SPO19, TBF1, NAN1,
SPC29, TFB2, MEI5, DBP1, IDI1, YPL113C, DPC25, EEB1, NOG1, ELP3, MOT1, RPS9A, YTA6, YPL071C, YPL068C, CWC27, ALD6, MFM1, SUR1, KTR6, OAZ1, ARL3, SGF11, NOP4, SSN3,
SRL4, TRM44, SUV3, SMA1, SKS1, ECM23, ULP1, RRP12, TAF3, RQC2, CHL1, SNF8, CIT3, PDH1, YPR003C, HAL1, REC8, HAA1, RPA135, TIF6, DSS4, RLF2, CCL1, APL4, CSR2,
NTO1, ARP7, TIF5, TAH18, ATG11, SEC8, BRR1, ARO7, JID1, FCY1, OPY2, YPR078C, MDM36, FHL1, COG4, RPC40, DBF20, MRD1, ALE2, CLB5, AXL1, CTR1, YLH47, YPR127W, SPN1,
MSS18, CTF4, RRP9, KAR3, RRP15, SUE1, TDA6, TIF3, BSP1, DPB2, HDA3, PZF1, SKI3, RPC82, AQY1, SGE1, COX2, COX3, BDH2, ECM1, FLC2, OAF1, YAL037W, RBG1, FUN12,
MYO4, MAK16, LTE1, FUN30, NTG1, SWC3, TFC3, RFA1, SEN34, BUD14, YAR068W, SEA4, RTG3, BNA4, BRN1, MRX3, RPL23A, CDC27, YBL081W, NUP170, ILS1, AST1, PRS4, UBP13, SEF1,
KIP1, YEL1, PTH2, YBL055C, TOD6, SAS3, PSY4, ECM13, URA7, POL12, STU1, YBL028C, RRN10, NCL1, POP8, RRN6, LAA2, ALK2, UTP20, GPI18, RCR1, UGA2, FLR1, FUR4, CHS3,
YPK3, RKM3, RPL4A, EDS1, HMT1, REG2, ORC2, TRM7, CNM1, ECM2, TAT1, SPT7, TEC1, MIS1, POL30, DPB11, SIP4, ARG3, TRL1, SCP160, SMC3, ARG2, UTP18, NUP82, BNA3,
BIT61, MTR4, LOH1, IRC18, HCA4, RDN25-2, LYS20, YDR524C-B, YER053C-A, ITS2-1, LSO2, RDN58-2, YIL134C-A, RDN37-2, LYS21, YLL066W-B, TAR1, YLR154C-G, RRT15, DPA10, YLR342W-A, YMR315W-A, MIP6, YOR011W-A, YOR381W-A,
YPL119C-A, SPO24, MNC1, 15S_RRNa, SNR67, YHR213W-B, SCR1, YBL100W-C, ADF1, YDR524W-C, PLS1, RUF22, YIL105W-A, YPR145C-A, RDN58-1, RDN18-1, RDN25-1
